MAP1LC3B: innate immunity interactions
Curated in InnateDB. Organism: Homo sapiens.

NUP62 (P62) physically associates with MAP1LC3B (LC3B) (physical association). coimmunoprecipitation, epithelial cell, uterine cervix, PMID 17580304
NUP62 (P62) physically associates with MAP1LC3B (LC3B) (physical association). pull down, PMID 17580304